FCER2 (Homo sapiens): relations recorded in Comparative Toxicogenomics Database
Pathway Commons computed the links between genes from records about chemicals. Many just mean that two genes share a chemical or a treatment in the cited papers.

FCER2 catalyses a step that precedes the step catalysed by IL1B [PMID 11500085, 17605605, 21954917].
FCER2 controls expression of IL1B.
FCER2 controls production of nitrites [PMID 11500085].
FCER2 has its expression controlled by GSTM1 [PMID 21169129]; HBA1 [PMID 21169129]; HBA2 [PMID 21169129]; IL4.
FCER2 has its state changed by CXCL8 [PMID 25435355, 28238931]; HSPA1A [PMID 25435355, 31730894]; IL4.
FCER2 is affected by 2,2',4,4'-Tetrabromodiphenyl ether [PMID 23146750]; 5-aza-2'-deoxycytidine [PMID 23300844]; 6alpha-methylprednisolone [PMID 11997017]; Arsenic [PMID 31135185]; all-trans-retinoic acid [PMID 16054129]; aminoguanidine [PMID 11500085]; benzo[a]pyrene [PMID 25435355, 27901495]; cadmium atom [PMID 35301059]; cisplatin [PMID 23300844]; ethyl methanesulfonate [PMID 23649840]; formaldehyde [PMID 23649840]; lead(0) [PMID 19921347]; methacholine chloride [PMID 15801332]; methyl methanesulfonate [PMID 23649840]; paracetamol [PMID 22230336]; perfluorooctanoic acid [PMID 36326898].
FCER2 is in a complex with STAT6.